Histamine
Bos taurus, Comparative Toxicogenomics Database, MeSH D006632

Histamine results in increased expression of mRNA:
- FOS, PENK, TH (PMID 2229066)

Histamine binds to protein:
- HRH1 (PMID 3728201)

Interactions in context:
- Cycloheximide promotes the reaction [Histamine results in increased expression of FOS mRNA] (PMID 2229066)
- Guanosine Triphosphate affects the reaction [Histamine binds to and results in increased activity of HRH1 protein] (PMID 12669185)
- Guanosine Triphosphate analog inhibits the reaction [Histamine binds to HRH1 protein] (PMID 3728201)
- Guanosine Triphosphate inhibits the reaction [Histamine binds to HRH1 protein] (PMID 3728201)
- Histamine binds to and results in increased activity of HRH1 protein (PMID 12669185)
- Magnesium inhibits the reaction [Guanosine Triphosphate inhibits the reaction [Histamine binds to HRH1 protein]] (PMID 3728201)
- Triprolidine inhibits the reaction [Histamine results in increased activity of HRH1 protein] (PMID 12669185)
- Cycloheximide inhibits the reaction [Histamine results in increased expression of PENK mRNA] (PMID 2229066)
- Cycloheximide inhibits the reaction [Histamine results in increased expression of TH mRNA] (PMID 2229066)
